Organism: Francisella tularensis subsp. holarctica (strain LVS)

Member: Glycogen synthase, gene glgA (FTL_0486), UniProt Q2A4U4, EC 2.4.1.21
  [(1->4)-alpha-D-glucosyl](n) + ADP-alpha-D-glucose = [(1->4)-alpha-D-glucosyl](n+1) + ADP + H(+) [RHEA:18189]
  Evidence for the pathway: by sequence model
Member: 1,4-alpha-glucan branching enzyme GlgB, gene glgB (FTL_0483), UniProt Q2A4U7, EC 2.4.1.18
  Transfers a segment of a (1->4)-alpha-D-glucan chain to a primary hydroxy group in a similar glucan chain.
  Function: Catalyzes the formation of the alpha-1,6-glucosidic linkages in glycogen by scission of a 1,4-alpha-linked oligosaccharide from growing alpha-1,4-glucan chains and the subsequent attachment of the oligosaccharide to the alpha-1,6 position.
  Evidence for the pathway: by sequence model
Member: Glucose-1-phosphate adenylyltransferase, gene glgC (FTL_0485), UniProt Q2A4U5, EC 2.7.7.27
  alpha-D-glucose 1-phosphate + ATP + H(+) = ADP-alpha-D-glucose + diphosphate [RHEA:12120]
  Evidence for the pathway: by sequence model

Pathway: glycogen biosynthesis (glycan biosynthesis) in Francisella tularensis subsp. holarctica (strain LVS).
